EIF3I: innate immunity interactions
Curated in InnateDB. Organism: Homo sapiens.

- Complex of 11 interactors (physical association). coimmunoprecipitation, epithelial cell, cervical cancer cell line, PMID 18628297
- EIF3I interacts with Stat3 (physical association). pull down, epithelial cell, embryonic kidney cell line, PMID 24013128
- RNF2 interacts with EIF3I (physical association). anti bait coimmunoprecipitation, epithelial cell, prostate gland, PMID 24457600; affinity chromatography technology, PMID 24457600